Complex: Interleukin-6 antagonist complex
Organism: Homo sapiens
Complex Portal accession: CPX-8936
Also called: Interferon beta-2 (IFN-beta-2) complex; Hybridoma growth factor complex; CTL differentiation factor (CDF) complex; B-cell stimulatory factor 2 (BSF-2) complex; Hepatocyte-stimulating factor complex
Assembly: Homodimer

Principal member of the IL-6 superfamily, a multifunctional cytokine which promotes T cell activation, B cell differentiation and modulates acute-phase responses. IL-6 plays fundamental roles in immune response, inflammation, hematopoiesis, and bone homeostasis under homeostatic conditions. Dimeric IL-6 has an increased affinity for soluble IL-6RA but are thought to have a decreased ability to bind IL6ST/gp130, and thus considered an IL-6 antagonist. Binding of the monomeric form of IL-6 to its specific IL-6RA and the signal-tranducing glycoprotein component IL6ST results in three distinct modes of IL-6-mediated signalling: classic IL-6 signalling, trans-IL-6 signalling and cluster-IL-6 signalling.

Properties: Composed of four-helical bundles linked by loops formed by a disulphide bond and an additional mini-helix. The four hexices are arranged in an up-up-down-down fashion such that helices A and B run in the same direction and are linked by a long loop while C and D run in the opposite direction and are linked by a short loop.

Gene Ontology: interleukin-6 receptor binding (GO:0005138); negative regulation of cytokine-mediated signaling pathway (GO:0001960)

Components:
1. IL6 (Interleukin-6, UniProt P05231), 2 copies

Evidence: physical interaction evidence used in manual assertion (ECO:0000353); intact:EBI-52312386
References: PMID 8702737, PMID 12235153, PMID 8083235